Pathway figure: Working Title: Who is the real 12-HETrE?.
Paper: Working Title: Who is the real 12-HETrE?. Jennifer Yeung, et al. Prostaglandins Other Lipid Mediat. ;132:25-30. PMC5581286, F1
Text mining of the figure suggests these Homo sapiens genes: PRKACA, ADCY3, ADCY10, ADCY2, ADCY1, ADCY4, ADCY7, PRKACB, PRKACG, PRKAR1A, PRKAR1B, PRKAR2A, ADCY5, ADCY6, ADCY8, VASP, ADCY9, PRKAR2B

Caption: Platelet 12-lipoxygenase (p12-LOX) generates 12(S)-hydroperoxy-8,10,14-eicosatrienoic acid (12(S)-HpETrE) from dihomo-γ-linolenic acid (DGLA; 8,11,14-eicosatrienoic acid), which is readily reduced to 12(S)-hydroxy-8-10-14-eicosatrienoic acid (12(S)-HETrE)). 12(S)-HETrE is released and acts in an autocrine or paracrine manner to inhibit thrombosis through the Gαs signaling pathway. 12(S)-HETrE directly activates the Gαs signaling pathway, which involves the activation of adenylyl cyclase (AC) to generate cAMP from ATP. cAMP binds and activates protein kinase A (PKA), which phosphorylates vasodilator-stimulated phosphoprotein (VASP) to inhibit platelet-mediated thrombosis.
